One subsystem of Torres2019 - Contextualized P. pastoris GSMM under glucose growth and various oxygenation levels (BioModels MODEL1910040001), a genome-scale metabolic model of Komagataella pastoris: 6 reactions and 3 genes.

reaction | equation | compartment | EC | gene rule | PMID
octanoyl-[acp]:protein N6-octanoyltransferase | Octanoyl-ACP + Apoprotein => H+ + acyl carrier protein + Enzyme N6-(octanoyl)lysine | mitochondria | 2.3.1.181 | COBRAProtein552 [PAS_chr1-1_0243] | - Closed in the default model.
protein N6-(octanoyl)lysine:sulfur sulfurtransferase | 2 S-Adenosyl-L-methionine + Enzyme N6-(octanoyl)lysine + 2 Sulfur => Lipoamide + 2 L-Methionine + 2 5'-Deoxyadenosine | mitochondria | 2.8.1.8 | COBRAProtein553 [PAS_chr1-4_0425] | - Closed in the default model.
octanoyl-[acp]:sulfur sulfurtransferase | 2 S-Adenosyl-L-methionine + Octanoyl-ACP + 2 Sulfur => 2 L-Methionine + 2 5'-Deoxyadenosine + Lipoyl-[acp] | mitochondria | 2.8.1.8 | COBRAProtein553 [PAS_chr1-4_0425] | - Closed in the default model.
lipoyl-[acp]:protein N6-lipoyltransferase | Apoprotein + Lipoyl-[acp] => acyl carrier protein + Lipoamide | mitochondria | 2.3.1.181 | COBRAProtein552 [PAS_chr1-1_0243] | - Closed in the default model.
ATP:lipoate adenylyltransferase | H+ + ATP + Lipoate => Diphosphate + Lipoyl-AMP | cytosol | 2.7.7.63 | COBRAProtein554 [PAS_chr4_0691] | - Closed in the default model.
lipoate protein ligase | Lipoyl-AMP + Apoprotein => 2 H+ + AMP + Protein N6-(lipoyl)lysine | cytosol | 2.7.7.63 | COBRAProtein554 [PAS_chr4_0691] | - Closed in the default model.

Genes: COBRAProtein552, COBRAProtein553, COBRAProtein554

Subsystem: Lipoic acid metabolism